Ortholog: nuclear migration protein NudC
KEGG ortholog K25866
Symbol: NUDC

Functional classification:
  KEGG Orthology (KO) > Brite Hierarchies > Protein families: genetic information processing > Chromosome and associated proteins
  Chromosome and associated proteins > Eukaryotic type > Centromeric chromatin formation proteins > SAC (spindle assembly checkpoint) factors > Others

Genes in model organisms:
  Homo sapiens (human): NUDC
  Mus musculus (house mouse): Nudc
  Drosophila melanogaster (fruit fly): nudC
  Caenorhabditis elegans (nematode): nud-1
  Arabidopsis thaliana (thale cress): BOB1
  Rattus norvegicus (rat): Nudc
  Danio rerio (zebrafish): nudc
  Oryza sativa japonica (Japanese rice): 4340572

References:
  Miller BA et al. A homolog of the fungal nuclear migration gene nudC is involved in normal and malignant human hematopoiesis. Exp Hematol 27:742-50 (1999) PMID:10210332
